L-arginine biosynthesis in Magnetococcus marinus (strain ATCC BAA-1437 / JCM 17883 / MC-1)

Class: Amino-acid biosynthesis

Sub-pathway: L-arginine from L-ornithine and carbamoyl phosphate
Step 2 of 3: Argininosuccinate synthase, gene argG (Mmc1_3742), UniProt A0LE34, EC 6.3.4.5
  L-citrulline + L-aspartate + ATP = 2-(N(omega)-L-arginino)succinate + AMP + diphosphate + H(+) [RHEA:10932]
  Location: Cytoplasm
  Evidence for the pathway: by sequence model
Step 3 of 3: Argininosuccinate lyase, gene argH (Mmc1_3741), UniProt A0LE33, EC 4.3.2.1
  2-(N(omega)-L-arginino)succinate = fumarate + L-arginine [RHEA:24020]
  Location: Cytoplasm
  Evidence for the pathway: by sequence model

Sub-pathway: N(2)-acetyl-L-ornithine from L-glutamate
Step 2 of 4: Acetylglutamate kinase, gene argB (Mmc1_3682), UniProt A0LDX4, EC 2.7.2.8
  N-acetyl-L-glutamate + ATP = N-acetyl-L-glutamyl 5-phosphate + ADP [RHEA:14629]
  Location: Cytoplasm
  Function: Catalyzes the ATP-dependent phosphorylation of N-acetyl-L-glutamate.
  Evidence for the pathway: by sequence model
Step 3 of 4: N-acetyl-gamma-glutamyl-phosphate reductase, gene argC (Mmc1_0248), UniProt A0L482, EC 1.2.1.38
  N-acetyl-L-glutamate 5-semialdehyde + phosphate + NADP(+) = N-acetyl-L-glutamyl 5-phosphate + NADPH + H(+) [RHEA:21588]
  Location: Cytoplasm
  Function: Catalyzes the NADPH-dependent reduction of N-acetyl-5-glutamyl phosphate to yield N-acetyl-L-glutamate 5-semialdehyde.
  Evidence for the pathway: by sequence model
